Identification of Burkholderia cenocepacia Strain H111 Virulence Factors Using Nonmammalian Infection Hosts
Identification of Burkholderia cenocepacia Strain H111 Virulence Factors Using Nonmammalian Infection Hosts. Stephan Schwager, et al. Infect Immun. 2013 Jan;81(1):143-153. PMC3536147, F3

The B. cenocepacia purine biosynthetic pathway. Mutants with attenuated virulence isolated in this study are circled.

Candidate Homo sapiens genes, from OCR of the figure and alias matching: AIR, PURB, PURA
